Anglesite (cpd24568) in ModelSEED biochemistry

formula O4PbS, charge 0, mass 303.258; SMILES O=S(=O)([O-])[O-].[Pb+2]; InChIKey KEQXNNJHMWSZHK-UHFFFAOYSA-L

Synonyms: PbSO4; lead sulfate

MetaCyc CPD-530

Formed in:
- O2 + 2 Sulfate + 6 H+ + 2 PbS => 2 H2O + 2 H2S + 2 Anglesite (rxn20697)
Consumed in:
- H2S + Anglesite => Sulfate + H+ + PbS (rxn43456)